a (3R)-3-hydroxy-7-methyloctanoyl-[acp] (cpd48474) in ModelSEED biochemistry

formula C23H42N3O10PR2S, charge 0; SMILES *[NH2+][C@@H](COP(=O)([O-])OCC(C)(C)[C@@H](O)C(=O)NCCC(=O)NCCSC(=O)C[C@H](O)CCCC(C)C)C(*)=O

Synonyms: a (3R)-3-hydroxy-7-methyloctanoyl-[acyl-carrier-protein]

MetaCyc 3-Hydroxy-7-Methyloctanoyl-ACPs

Consumed in:
- a (3R)-3-hydroxy-7-methyloctanoyl-[acp] <=> H2O + a (2E)-7-methyloct-2-enoyl-[acp] (rxn57460)
- NADP + a (3R)-3-hydroxy-7-methyloctanoyl-[acp] <=> NADPH + H+ + a 7-methyl-3-oxooctanoyl-[acp] (rxn58074)